myct1a (ZFIN:ZDB-GENE-041001-143)
Organism: Danio rerio
Type: Gene Ontology causal activity model

Annotated activities:
- myct1a acts causally upstream of or within embryonic hemopoiesis [mutant phenotype: PMID 16089502]